Pathway: capsule polysaccharide biosynthesis
Organism: Staphylococcus aureus

Class: Capsule biogenesis

Member: Capsular polysaccharide biosynthesis protein CapA, gene capA, UniProt P39850
  Location: Cell membrane; Multi-pass membrane protein
  Function: Required for the biosynthesis of type 1 capsular polysaccharide.
Member: Putative tyrosine-protein kinase CapB, gene capB, UniProt P39851, EC 2.7.10.2
  L-tyrosyl-[protein] + ATP = O-phospho-L-tyrosyl-[protein] + ADP + H(+) [RHEA:10596]
Member: Putative tyrosine-protein phosphatase CapC, gene capC, UniProt P39852, EC 3.1.3.48
  O-phospho-L-tyrosyl-[protein] + H2O = L-tyrosyl-[protein] + phosphate [RHEA:10684]
  Function: Required for the biosynthesis of type 1 capsular polysaccharide.
Member: Capsular polysaccharide biosynthesis protein CapD, gene capD, UniProt P39853
  Location: Cell membrane; Multi-pass membrane protein
  Function: Required for the biosynthesis of type 1 capsular polysaccharide.
Member: Protein CapE, gene capE, UniProt P39854
  Location: Cell membrane; Multi-pass membrane protein
  Function: Required for the biosynthesis of type 1 capsular polysaccharide.
Member: Capsular polysaccharide biosynthesis protein CapF, gene capF, UniProt P39855
  Location: Cell membrane; Multi-pass membrane protein
  Function: Required for the biosynthesis of type 1 capsular polysaccharide.
Member: Protein CapG, gene capG, UniProt P39856
  Function: Required for the biosynthesis of type 1 capsular polysaccharide.
Member: Capsular polysaccharide biosynthesis glycosyltransferase CapH, gene capH, UniProt P39857, EC 2.4.-.-
  Function: Required for the biosynthesis of type 1 capsular polysaccharide.
Member: Protein CapI, gene capI, UniProt P39858, EC 4.-.-.-
  Function: Required for the biosynthesis of type 1 capsular polysaccharide.
Member: Protein CapJ, gene capJ, UniProt P39859
  Function: Required for the biosynthesis of type 1 capsular polysaccharide.
Member: Protein CapK, gene capK, UniProt P39860
  Function: Required for the biosynthesis of type 1 capsular polysaccharide.
Member: Protein CapL, gene capL, UniProt P39861
  Function: Required for the biosynthesis of type 1 capsular polysaccharide.
Member: Capsular polysaccharide biosynthesis glycosyltransferase CapM, gene capM, UniProt P39862, EC 2.4.-.-
  Function: Required for the biosynthesis of type 1 capsular polysaccharide.
